Regulon: LBA0573 regulon
Species: Lactobacillus acidophilus NCFM
Database: RegPrecise 3
Biological process: Multidrug resistance
Regulator family: MarR
Regulator locus tag: LBA0573
Regulog: LBA0573 - Lactobacillaceae
Regulator type: Transcription factor
Size: 3 genes in 1 operons
Method: comparative genomics reconstruction; positions are relative to the first gene's start codon

Regulated operons:
- LBA0573-LBA0574-LBA0575. Sites: TGGTCCCTGTATGTACTA at -62 (score 5.5); TAGTACATAAGGAGACTA at -34 (score 5.1). Genes: LBA0573: Predicted multidrug resistance transcriptional regulator, MarR family; LBA0574: Predicted multidrug ABC transporter, ATP-binding and permease protein; LBA0575: Predicted multidrug ABC transporter, ATP-binding and permease protein.
